Data on one enzyme class from the literature (BRENDA)
Reaction: UDP-D-glucose + abscisate = UDP + beta-D-glucopyranosyl abscisate

Substrates and products:
- UDP-D-glucose + (+)-(S)-abscisic acid -> UDP + (S)-abscisic acid beta-D-glucosyl ester; Vigna angularis [Xu 2002]
- UDP-D-glucose + (-)-R-abscisic acid -> UDP + abscisic acid D-glucosyl ester; Vigna angularis [Xu 2002]
- UDP-D-glucose + 2-trans-(+)-abscisic acid -> UDP + abscisic acid D-glucosyl ester (the recombinant GTase converts 2-trans-(+)-abscisic acid better than (+)-S-abscisic acid and (-)-R-abscisic acid); Vigna angularis [Xu 2002]
- UDP-D-glucose + abscisic acid -> UDP + abscisic acid D-glucosyl ester; Macleaya microcarpa [Lehmann 1980]

KM:
- 0.4 mM for abscisic acid (apparent value, at pH 5.0, temperature not specified in the publication); Macleaya microcarpa [Lehmann 1980]
- 8 mM for UDP-D-glucose (apparent value, at pH 5.0, temperature not specified in the publication); Macleaya microcarpa [Lehmann 1980]

Expression:
- none of the plant hormones, GA3, IAA, zeatin, or jasmonic acid, significantly promotes the gene expression; Vigna angularis [Xu 2002]
- up-regulated (the mRNA level is increased by absicsic acid application. Drought and wounding treatments rapidly increase the level of the AOG transcript. The drought treatment slightly increases the mRNA level within 1 h reaching the maximum within 6 h. The wounding treatment increases the expression of the AOG gene, even more rapidly than the drought treatment within 30 min reaching the maximum after 6 h); Vigna angularis [Xu 2002]

Source tissue:
- hypocotyl; Vigna angularis [Xu 2002]
- leaf; Vigna angularis [Xu 2002]
- seedling; Vigna angularis [Xu 2002]

Molecular weight:
- 80000 Da (glutathione S-transferase-GTase fusion protein); Vigna angularis [Xu 2002]

pH optimum:
- 5 (in phosphate buffer); Macleaya microcarpa [Lehmann 1980]
- 6-7.3; Vigna angularis [Xu 2002]

pH range:
- 5-9; Vigna angularis [Xu 2002]

Cloning:
- expressed in Escherichia coli BL21(DE3) cells; Vigna angularis [Xu 2002]

Enzyme: EC 2.4.1.263: abscisate beta-glucosyltransferase.
Class: Transferases > Glycosyltransferases > Hexosyltransferases
Synonyms: ABA-GTase, abscisic acid-glucosyltransferase, AOG
KEGG pathways: Biosynthesis of secondary metabolites; Carotenoid biosynthesis
MetaCyc pathways: abscisic acid degradation by glucosylation
Protein:
- Macleaya microcarpa [Lehmann 1980]
- AOG (Q8W3P8) (adzuki bean); Vigna angularis [Xu 2002]
Names used:
- ABA-GTase; Vigna angularis [Xu 2002]
- abscisic acid-glucosyltransferase; Vigna angularis [Xu 2002]
- AOG; Vigna angularis [Xu 2002]

References:
[Xu 2002] Xu, Z.; Nakajima, M.; Suzuki, Y.; Yamaguchi, I. Cloning and characterization of the abscisic acid-specific glucosyltransferase gene from Adzuki bean seedlings (2002), Plant Physiol., 129, 1285-1295.
[Lehmann 1980] Lehmann, H.; Schuette, H.R. Purification and characterization of an abscisic acid glucosylating enzyme from cell suspension cultures of Macleaya microcarpa (1980), Z. Pflanzenphysiol., 96, 277-280.